Organism: Homo sapiens

Steps in order:

Reaction 1: SRC phosphorylates RHOU
Reaction: ATP [cytosol] + RHOU:GDP [plasma membrane] -> ADP [cytosol] + p-Y254-RHOU:GDP [plasma membrane]
Catalysed by: MyrG-p-Y419-SRC [plasma membrane], protein tyrosine kinase activity (active unit: MyrG-p-Y419-SRC) (EC 2.7.10.2)
Based on studies conducted using human RHOU (Wrch-1) and mouse Src, SRC phosphorylates RHOU at the tyrosine residue Y254, located at the C-terminus of RHOU (Alan et al. 2010).
Where:
  RHOU:GDP = complex of GDP, RHOU
  p-Y254-RHOU:GDP = complex of p-Y254-RHOU, GDP
  p-Y254-RHOU: with O4'-phospho-L-tyrosine at 254
  MyrG-p-Y419-SRC: with N-myristoylglycine at 2, O4'-phospho-L-tyrosine at 419
PMID: 20547754, 18086875
Next: step 2

Reaction 2: Phosphorylated RHOU translocates to the endosome membrane
Reaction: p-Y254-RHOU:GDP [plasma membrane] -> p-Y254-RHOU:GDP [endosome membrane]
RHOU phosphorylated at tyrosine residue Y254 by SRC translocates from the plasma membrane to the endosome membrane where it is found in an inactive, GDP-bound state (Alan et al. 2010).
PMID: 20547754

Reaction 3: RHOU auto-activates
Reaction: GTP [cytosol] + RHOU:GDP [plasma membrane] -> RHOU:GTP [plasma membrane] + GDP [cytosol]
Catalysed by: RHOU:GDP [plasma membrane], guanyl-nucleotide exchange factor activity (active unit: RHOU)
RHOU is an atypical RHO GTPase with a high intrinsic guanine nucleotide exchange activity. Guanine nucleotide exchange factors (GEFs) are not needed for RHOU activation (Shutes et al. 2004, Saras et al. 2004). While some GTPase activator proteins (GAPs) have been reported to interact with RHOU (Bagci et al. 2020), they have not been shown to act on RHOU. Instead, GAPs may serve as RHOU effectors that enable its cross talk with other RHO GTPases (reviewed in Hodge and Ridley 2020). RHOU was shown to possess GTPase activity (Shutes et al. 2004), but the functional importance of GTP hydrolysis in the context of high intrinsic GEF activity and no known GAPs has not been elucidated.
Where:
  RHOU:GTP = complex of GTP, RHOU
PMID: 29189096, 15556869, 15350535
Next: step 4

Reaction 4: RHOU binds effectors at the plasma membrane
Reaction: RHOU:GTP [plasma membrane] + RHOU effectors [cytosol] -> RHOU:GTP:RHOU effectors [plasma membrane]
In its active GTP bound form, RHOU binds the following effectors:
ARHGAP30 (Naji et al. 2011; protein with GAP activity)
ARHGAP31 (Naji et al. 2011; protein with GAP activity)
GRB2 (Zhang et al. 2011; Bagci et al. 2020: weak binding)
ITSN2 (Gubar et al. 2020)
NCK2 (Saras et al. 2004; Bagci et al. 2020)
PAK1 (Tao et al. 2001; Shutes et al. 2004; Saras et al. 2004; Bagci et al. 2020)
PAK4 (Dart et al. 2015)
PAR6 (Brady et al. 2009)
PIK3R1 (Chuang et al. 2007; Bagci et al. 2020; protein with GAP activity)
PTK2B (Ruusala and Aspenström 2008)
The following candidate RHOU effectors were identified in the high throughput screen by Bagci et al. 2020:
ARHGEF6 (Bagci et al. 2020)
ARHGEF7 (Bagci et al. 2020)
CDC42 (Bagci et al. 2020)
CLTC (Bagci et al. 2020)
DEPDC1B (Bagci et al. 2020; protein with GAP activity)
DLG5 (Bagci et al. 2020)
DST (Bagci et al. 2020)
EPHA2 (Bagci et al. 2020)
GIT1 (Bagci et al. 2020)
GIT2 (Bagci et al. 2020)
HGS (Bagci et al. 2020)
IQGAP1 (Bagci et al. 2020)
MYO6 (Bagci et al. 2020)
NCK1 (Bagci et al. 2020)
PAK2 (Bagci et al. 2020)
PAK3 (Bagci et al. 2020)
PIK3R2 (Bagci et al. 2020; protein with GAP activity)
PEAK1 (Bagci et al. 2020)
SPTAN1 (Bagci et al. 2020)
SPTBN1 (Bagci et al. 2020)
SRGAP2 (Bagci et al. 2020; protein with GAP activity)
STAM (Bagci et al. 2020)
STAM2 (Bagci et al. 2020)
TXNL1 (Bagci et al. 2020)
USP9X (Bagci et al. 2020)
VANGL1 (Bagci et al. 2020)
WDR6 (Bagci et al. 2020)
WWP2 (Bagci et al. 2020)
RHOU does not bind WASL, a component of the WIP WASP complex (Bagci et al. 2020) and also does not bind:
CCP110 (Bagci et al. 2020)
CEP97 (Bagci et al. 2020)
MAP3K21 (Bagci et al. 2020)
MYH11 (Bagci et al. 2020)
MYL12B (Bagci et al. 2020)
SH3RF1 (Bagci et al. 2020)
TPM3 (Bagci et al. 2020)
TPM4 (Bagci et al. 2020)
ZNF512B (Bagci et al. 2020)
Where:
  RHOU effectors = any of ARHGAP30, ARHGAP31, GRB2-1, ITSN2, NCK2, PAK1 dimer, PAK4, PARD6A, PIK3R1, PTK2B, ARHGEF6, ARHGEF7, CDC42, CLTC, Depdc1B, DLG5, DST, EphA2, GIT1, GIT2, HGS, 2xIQGAP1, MYO6, NCK1, PAK2 dimer, PAK3 dimer, PEAK1, PIK3R2, SPTAN1, SPTBN1, SrGAP2, STAM, STAM2, TXNL1, USP9X, VANGL1, WDR6, WWP2
  PAK1 dimer = complex of 2 PAK1
  2xIQGAP1 = complex of 2 IQGAP1
  PAK2 dimer = complex of 2 PAK2
  PAK3 dimer = complex of 2 PAK3
  RHOU:GTP:RHOU effectors = complex of RHOU effectors, RHOU:GTP
PMID: 31871319, 19064640, 11459829, 26598620, 21508312, 21565175, 32737221, 15350535, 15556869, 17504809

Genes (40): ARHGAP30, ARHGAP31, ARHGEF6, ARHGEF7, CDC42, CLTC, DEPDC1B, DLG5, DST, EPHA2, GIT1, GIT2, GRB2, HGS, IQGAP1, ITSN2, MYO6, NCK1, NCK2, PAK1, PAK2, PAK3, PAK4, PARD6A, PEAK1, PIK3R1, PIK3R2, PTK2B, RHOU, SPTAN1, SPTBN1, SRC, SRGAP2, STAM, STAM2, TXNL1, USP9X, VANGL1, WDR6, WWP2

Pathway: RHOU GTPase cycle
Reactome R-HSA-9013420

Part of: RHO GTPase cycle

RHO GTPase RHOU (Wrch-1) possesses a high intrinsic guanine nucleotide exchange activity and is constitutively present in the active GTP-bound state in the absence of guanine nucleotide exchange factors (GEFs) (Shutes et al. 2004, Saras et al. 2004). RHOU does not possess a GTPase activity (Saras et al. 2004). RHOU has been reported to interact with some GTPase activator proteins (GAPs) (Bagci et al. 2020), which may serve as effectors that enable cross-talk with other RHO GTPases. RHOU was shown to regulate cytoskeletal dynamics, cell migration and adhesion. RHOU is expressed during embryonic development and regulates cardiac (Dickover et al. 2014) and intestinal (Slaymi et al. 2019) development. RHOU activates JNK and AKT signaling during cell migration (Chuang et al. 2007).
For review, please refer to Faure and Fort 2015, and Hodge and Ridley 2020.
PMID: 18086875, 29189096, 30834544, 26555387, 24607366, 15556869, 17504809